Systemic acute phase response
Key event 1439, AOP-Wiki

Level of organisation: Organ
Organ: blood
Component: process acute-phase response (GO:0006953), object Acute phase proteins (N/A), action increased
Upstream events: Substance interaction with the lung resident cell membrane components; Increased, secretion of proinflammatory mediators; Transcription of genes encoding acute phase proteins, Increased
Downstream events: Atherosclerosis
Taxa (evidence): mouse (high), human (high)
Life stages: All life stages (high)
Sex: Male (high), Female (high)

Part of:
- Substance interaction with lung resident cell membrane components leading to atherosclerosis via acute phase response (AOP 237, as key event)

How it works:
Acute phase response (APR) is the systemic response to acute and chronic inflammatory states, for example bacterial infection, trauma and infarction. Acute phase proteins (APP) have been shown to be valuable biomarkers as increase can occur with inflammation, infection, neoplasia, stress, and trauma (Cray, 2012). Proteins are considered APP when their plasma concentration changes at least 25% (up or down) in response to these stressors (Gabay & Kushner, 1999). All animals--from fish to mammals--have APP, but the type of major APP differs by species (Cray, 2012).
APPs that increase in concentration during APR are called positive APP, while negative APP are decreased during APR (Gabay & Kushner, 1999). In humans, the two major positive APPs are C-reactive protein (CRP) and serum amyloid A (SAA), whose concentration can increase more than 1000-fold during an acute phase response (Gabay & Kushner, 1999). Additional human acute phase proteins include Alpha-1 antitrypsin, albumin, alpha-2 macroglobulin, ceruloplasmin, fibrinogen, haptoglobin, serum amyloid P, and transferrin (Cray, 2012). In mice, the major positive APPs (i.e. the APPs whose plasma concentration changes the most during APR) are SAA, haptoglobin and serum amyloid P (Cray, Zaias, & Altman, 2009).
APPs are detected in the blood. The organ of biosynthesis of the APPs may vary, and increased mRNA levels of acute phase genes in organ tissue may provide evidence of APP expression in a given organ. Traditionally, the liver has been regarded as a major site of APP biosynthesis (Gabay & Kushner, 1999). However, other organs such as the lung may express APP following exposure to stressors (Saber et al., 2013). In addition, acute phase response is also characterized by fever and leucocytosis (Gabay & Kushner, 1999).

How it is measured or detected:
No suitable test method was identified in TSAR - Tracking System for Alternative methods towards Regulatory acceptance at https://tsar.jrc.ec.europa.eu/type-regulationstandard/oecd (assessed on May 21, 2026).
Other methods include:
Systemic acute phase response is assessed by measuring acute phase protein (APP) concentrations in blood, plasma or serum.
In mice, serum amyloid A (SAA) isoforms are measured using enzyme-linked immunosorbent assay (ELISA) assays or Western blot (Christophersen et al., 2021; Gutierrez et al., 2023; Hadrup et al., 2019; Halappanavar et al., 2011; Poulsen et al., 2017). ELISA assays allows the measurement of proteins in a sample by adsorbing the desired proteins (antigens) to an inert surface. Using antibodies specific to the protein and an enzyme that catalyzes the reaction, a colorimetric signal is produced and measured (Nelson, Nelson, Lehninger, & Cox, 2017). In the case of Western blot, also called immunoblot assay, proteins in a sample are first separated by gel electrophoresis. Following, the proteins are transferred to a membrane and treated with antibodies, obtaining a coloured precipitate along the band of the desired protein (Nelson et al., 2017).
In humans, most often C-reactive protein (CRP) and SAA are measured. These proteins are measured by immunoassays detecting single or multiple proteins (Adetona et al., 2017; Andersen et al., 2019; Baumann et al., 2018; Meier et al., 2014; Monse et al., 2018; Walker et al., 2022; Wyatt, Devlin, Rappold, Case, & Diaz-Sanchez, 2020). In addition, CRP is measured by turbidimetric (Barregard et al., 2006; Kim, Chen, Boyce, & Christiani, 2005; Sikkeland et al., 2018) and nephelometric assays (Brand et al., 2014).
For both techniques, a blood sample (serum or plasma) is mixed with a suspension of latex beads coated with CRP antibodies. When CRP binds to the beads, a complex is formed that produces the scattering of light. The amount of light scattered is proportional to the amount of complexes formed. While in nephelometry the amount of light scaterred is measure, in turbidimetry the amount of light that passes through the suspension is measured. The measurements are later converted to CRP concentration using a calibration curve (Drieghe, Alsaadi, Tugirimana, & Delanghe, 2014; Hamilton, 2014).
CRP is used in the clinical setting as a marker of systemic inflammation.

Taxonomic applicability:
- Taxonomic applicability: Acute phase response is part of the immune response and is observed in vertebrates (Cray et al., 2009).
- Life stages applicability: This key event is applicable to all life stages (Gabay & Kushner, 1999; Hansen et al., 2024; Nebbioso et al., 2026; O'Donnell et al., 2009).
- Sex applicability: This key event is applicable to male and female sexes (Emerging Risk Factors et al., 2010).

References:
Adetona, A. M., Adetona, O., Gogal, R. M., Jr., Diaz-Sanchez, D., Rathbun, S. L., & Naeher, L. P. (2017). Impact of Work Task-Related Acute Occupational Smoke Exposures on Select Proinflammatory Immune Parameters in Wildland Firefighters. J Occup Environ Med, 59(7), 679-690. doi:10.1097/JOM.0000000000001053
Andersen, M. H. G., Frederiksen, M., Saber, A. T., Wils, R. S., Fonseca, A. S., Koponen, I. K., . . . Vogel, U. (2019). Health effects of exposure to diesel exhaust in diesel-powered trains. Part Fibre Toxicol, 16(1), 21. doi:10.1186/s12989-019-0306-4
Barregard, L., Sallsten, G., Gustafson, P., Andersson, L., Johansson, L., Basu, S., & Stigendal, L. (2006). Experimental exposure to wood-smoke particles in healthy humans: effects on markers of inflammation, coagulation, and lipid peroxidation. Inhal Toxicol, 18(11), 845-853. doi:10.1080/08958370600685798
Baumann, R., Gube, M., Markert, A., Davatgarbenam, S., Kossack, V., Gerhards, B., . . . Brand, P. (2018). Systemic serum amyloid A as a biomarker for exposure to zinc and/or copper-containing metal fumes. J Expo Sci Environ Epidemiol, 28(1), 84-91. doi:10.1038/jes.2016.86
Brand, P., Bauer, M., Gube, M., Lenz, K., Reisgen, U., Spiegel-Ciobanu, V. E., & Kraus, T. (2014). Relationship between welding fume concentration and systemic inflammation after controlled exposure of human subjects with welding fumes from metal inert gas brazing of zinc-coated materials. J Occup Environ Med, 56(1), 1-5. doi:10.1097/JOM.0000000000000061
Christophersen, D. V., Moller, P., Thomsen, M. B., Lykkesfeldt, J., Loft, S., Wallin, H., . . . Jacobsen, N. R. (2021). Accelerated atherosclerosis caused by serum amyloid A response in lungs of ApoE(-/-) mice. FASEB J, 35(3), e21307. doi:10.1096/fj.202002017R
Cray, C. (2012). Acute phase proteins in animals. Prog Mol Biol Transl Sci, 105, 113-150. doi:10.1016/B978-0-12-394596-9.00005-6
Cray, C., Zaias, J., & Altman, N. H. (2009). Acute phase response in animals: a review. Comp Med, 59(6), 517-526. Retrieved from https://www.ncbi.nlm.nih.gov/pubmed/20034426
Drieghe, S. A., Alsaadi, H., Tugirimana, P. L., & Delanghe, J. R. (2014). A new high-sensitive nephelometric method for assaying serum C-reactive protein based on phosphocholine interaction. Clinical chemistry and laboratory medicine, 52(6), 861-867. doi:10.1515/cclm-2013-0669
Emerging Risk Factors, C., Kaptoge, S., Di Angelantonio, E., Lowe, G., Pepys, M. B., Thompson, S. G., . . . Danesh, J. (2010). C-reactive protein concentration and risk of coronary heart disease, stroke, and mortality: an individual participant meta-analysis. Lancet, 375(9709), 132-140. doi:10.1016/S0140-6736(09)61717-7
Gabay, C., & Kushner, I. (1999). Acute-phase proteins and other systemic responses to inflammation. N Engl J Med, 340(6), 448-454. doi:10.1056/NEJM199902113400607
Gutierrez, C. T., Loizides, C., Hafez, I., Brostrom, A., Wolff, H., Szarek, J., . . . Vogel, U. (2023). Acute phase response following pulmonary exposure to soluble and insoluble metal oxide nanomaterials in mice. Part Fibre Toxicol, 20(1), 4. doi:10.1186/s12989-023-00514-0
Hadrup, N., Rahmani, F., Jacobsen, N. R., Saber, A. T., Jackson, P., Bengtson, S., . . . Vogel, U. (2019). Acute phase response and inflammation following pulmonary exposure to low doses of zinc oxide nanoparticles in mice. Nanotoxicology, 13(9), 1275-1292. doi:10.1080/17435390.2019.1654004
Halappanavar, S., Jackson, P., Williams, A., Jensen, K. A., Hougaard, K. S., Vogel, U., . . . Wallin, H. (2011). Pulmonary response to surface-coated nanotitanium dioxide particles includes induction of acute phase response genes, inflammatory cascades, and changes in microRNAs: a toxicogenomic study. Environ Mol Mutagen, 52(6), 425-439. doi:10.1002/em.20639
Hamilton, R. G. (2014). Methods (In Vitro and In Vivo): Nephelometry and Turbidimetry. In Encyclopedia of Medical Immunology.
Hansen, S. S. K., Krautz, R., Rago, D., Havelund, J., Stigliani, A., Faergeman, N. J., . . . Sandelin, A. (2024). Pulmonary maternal immune activation does not cross the placenta but leads to fetal metabolic adaptation. Nat Commun, 15(1), 4711. doi:10.1038/s41467-024-48492-x
Kim, J. Y., Chen, J. C., Boyce, P. D., & Christiani, D. C. (2005). Exposure to welding fumes is associated with acute systemic inflammatory responses. Occup Environ Med, 62(3), 157-163. doi:10.1136/oem.2004.014795
Meier, R., Cascio, W. E., Ghio, A. J., Wild, P., Danuser, B., & Riediker, M. (2014). Associations of short-term particle and noise exposures with markers of cardiovascular and respiratory health among highway maintenance workers. Environ Health Perspect, 122(7), 726-732. doi:10.1289/ehp.1307100
Monse, C., Hagemeyer, O., Raulf, M., Jettkant, B., van Kampen, V., Kendzia, B., . . . Merget, R. (2018). Concentration-dependent systemic response after inhalation of nano-sized zinc oxide particles in human volunteers. Part Fibre Toxicol, 15(1), 8. doi:10.1186/s12989-018-0246-4
Nebbioso, A., Eggermont, I., Vicinanza, A., Le, P. Q., Vitali, N., Auge, G., & Lefevre, N. (2026). Mind the "CRP gender gap"! sex differences in CRP evolution over time in neonatal sepsis: a monocentric retrospective cohort study. Biol Sex Differ, 17(1). doi:10.1186/s13293-026-00841-9
Nelson, D. L., Nelson, D. L., Lehninger, A. L., & Cox, M. M. (2017). Lehninger Principles of biochemistry (Seventh edition ed.). Macmillan Higher Education: Basingstoke.
O'Donnell, A., Fowkes, F. J., Allen, S. J., Imrie, H., Alpers, M. P., Weatherall, D. J., & Day, K. P. (2009). The acute phase response in children with mild and severe malaria in Papua New Guinea. Trans R Soc Trop Med Hyg, 103(7), 679-686. doi:10.1016/j.trstmh.2009.03.023
Poulsen, S. S., Knudsen, K. B., Jackson, P., Weydahl, I. E., Saber, A. T., Wallin, H., & Vogel, U. (2017). Multi-walled carbon nanotube-physicochemical properties predict the systemic acute phase response following pulmonary exposure in mice. PLoS One, 12(4), e0174167. doi:10.1371/journal.pone.0174167
Saber, A. T., Lamson, J. S., Jacobsen, N. R., Ravn-Haren, G., Hougaard, K. S., Nyendi, A. N., . . . Vogel, U. (2013). Particle-induced pulmonary acute phase response correlates with neutrophil influx linking inhaled particles and cardiovascular risk. PLoS One, 8(7), e69020. doi:10.1371/journal.pone.0069020
Sikkeland, L. I. B., Borander, A. K., Voie, O. A., Aass, H. C. D., Ovstebo, R., Aukrust, P., . . . Ueland, T. (2018). Systemic and Airway Inflammation after Exposure to Fumes from Military Small Arms. Am J Respir Crit Care Med, 197(10), 1349-1353. doi:10.1164/rccm.201709-1857LE
Walker, E. S., Fedak, K. M., Good, N., Balmes, J., Brook, R. D., Clark, M. L., . . . Peel, J. L. (2022). Acute differences in blood lipids and inflammatory biomarkers following controlled exposures to cookstove air pollution in the STOVES study. Int J Environ Health Res, 32(3), 565-578. doi:10.1080/09603123.2020.1785402
Wyatt, L. H., Devlin, R. B., Rappold, A. G., Case, M. W., & Diaz-Sanchez, D. (2020). Low levels of fine particulate matter increase vascular damage and reduce pulmonary function in young healthy adults. Part Fibre Toxicol, 17(1), 58. doi:10.1186/s12989-020-00389-5